Curated chemical-gene interactions, Comparative Toxicogenomics Database
Organism: Oryctolagus cuniculus

Effects on cell and tissue processes:
- the compound results in increased reactive nitrogen species metabolic process, in Heart Ventricles, Myocardium (PMID 27816693)

Compound: Molsidomine (MeSH D008981)
